10 reactions in ModelSEED biochemistry, ordered through shared intermediates.

1. acetaldehyde:NAD+ oxidoreductase (CoA-acetylating) (rxn00171): NAD + CoA + Acetaldehyde <=> NADH + Acetyl-CoA + H+. EC 1.2.1.10; dG'0 -4.9 +/- 0.6 kcal/mol (openTECR)
2. 4-hydroxy-2-oxopentanoate pyruvate-lyase (acetaldehyde-forming) (rxn00540): Pyruvate + Acetaldehyde <=> 4-Hydroxy-2-oxovalerate. EC 4.1.3.39; dG'0 -2.4 +/- 0.5 kcal/mol (eQuilibrator)
3. unnamed reaction (rxn46208): 4-Hydroxy-2-oxovalerate <=> H2O + (2Z)-2-hydroxypenta-2,4-dienoate. dG'0 5.1 +/- 0.5 kcal/mol (eQuilibrator)
4. 3-phenylpropanoate,NADH:oxygen oxidoreductase (2,3-hydroxylating) (rxn04597): NADH + O2 + H+ + Phenylpropanoate => NAD + cis-3-(3-carboxyethyl)-3,5-cyclohexadiene-1,2-diol. EC 1.14.12.19
5. 3-(cis-5,6-dihydroxycyclohexa-1,3-dien-1-yl)propanoate:NAD+ oxidoreductase (rxn04599): NAD + cis-3-(3-carboxyethyl)-3,5-cyclohexadiene-1,2-diol => NADH + H+ + 2,3-Dihydroxyphenylpropanoate. EC 1.3.1.87
6. R04376 (rxn03038): O2 + 2,3-Dihydroxyphenylpropanoate => H+ + 2-Hydroxy-6-oxonona-2,4-diene-1,9-dioate. EC 1.13.11.16
7. 2-Hydroxy-6-oxonona-2,4-diene-1,9-dioate succinylhydrolase (rxn01895): H2O + 2-Hydroxy-6-oxonona-2,4-diene-1,9-dioate => Succinate + H+ + Oxopent-4-enoate. EC 3.7.1.-, 3.7.1.14; dG'0 -12.7 +/- 0.7 kcal/mol (eQuilibrator)
8. 3-(3-hydroxyphenyl)propanoate,NADH:oxygen oxidoreductase (2-hydroxylating) (rxn04601): NADH + O2 + H+ + Dihydro-3-coumaric acid => H2O + NAD + 2,3-Dihydroxyphenylpropanoate. EC 1.14.13.127
9. 2-keto-4-pentenoate (vinylpyruvate)hydratase (rxn17400): H2O + 2-keto-4-pentenoate <=> 4-Hydroxy-2-oxovalerate. EC 4.2.1.80; dG'0 -0.6 +/- 0.4 kcal/mol (eQuilibrator)
10. unnamed reaction (rxn44734): H2O + 2-Hydroxy-6-oxonona-2,4-diene-1,9-dioate => Succinate + H+ + (2Z)-2-hydroxypenta-2,4-dienoate. dG'0 -12.7 +/- 0.7 kcal/mol (eQuilibrator)

The MetaCyc pathway above is 3-phenylpropanoate and 3-(3-hydroxyphenyl)propanoate degradation.
Classes: Aromatic Compound Degradation; Degradation/Utilization/Assimilation
Contains: 2-hydroxypenta-2,4-dienoate degradation; 3-phenylpropanoate and 3-(3-hydroxyphenyl)propanoate degradation to 2-hydroxypentadienoate